trigonelline biosynthesis

Organism: Arabidopsis thaliana
Source: AraCyc PMN 17

Reaction steps:
1. S-adenosyl-L-methionine + nicotinate => S-adenosyl-L-homocysteine + trigonelline (EC 2.1.1.7; NICOTINATE-N-METHYLTRANSFERASE-RXN)
   enzyme: nicotinate N-methyltransferase, encoded by AT3G53140

Genes (1): AT3G53140

Identifier: PWY-5110
Pathway class: Pyrrolidine, Piperidine and Pyridine Alkaloid Biosynthesis
Linked pathways: nicotinate -> NAD salvage (plants)
References: PMID 10777626, 10923713, 13790768, 3364975, 14029718, 6347195, 185134, 15837705

Summary:
General Background Trigonelline, the N-methyl conjugate of nicotinate, was first isolated from seeds of fenugreek (Trigonella foenum-graecum) and has been found since in many other plant species including pea, hemp, coffee, soybean and potatoes. Trigonelline is often classified as a pyridine alkaloid. As a direct derivative of nicotinic acid trigonelline belongs to the so-called 'pseudoalkaloids' which may be the reason that other authors do not list this compound as an alkaloid but rank it more generic among nitrogen containing compounds. Trigonelline is regarded as a physiological active compound in plants inducing leaf movements [PMID 10777626], accumulating upon stress and acting as an osmoprotectant. Moreover, trigonelline has been found to function as a hormone that is involved in the control of the cell cycle in plants and animals. It was established that trigonelline was capable of promoting specific G2 cellular arrest. The molecular reason for that seems to be a specific interference of trigonelline with the DNA replication process causing an elongated cell cycle and impair root elongation [PMID 10923713]. The G2 cellular arrest caused by trigonelline was found to depend on the age of the organism. Older seedlings of Pisum sativum produce an unusual substituted pyrrole that has been identified as an endogenous control factor that could override trigonelline induced cellular arrest. About This Pathway The biosynthesis of trigonelline has been investigated in connection with nicotinic acid (niacin) biosynthesis and NAD recycling in plants (similar to NAD salvage pathway I (PNC VI cycle) and NAD salvage (plants)). The N-methylation of nicotinic acid forming trigonelline is catalyzed by the nicotinate N-methyltransferase (EC 2.1.1.7) which has been first investigated in seeds of Pisum sativum [PMID 13790768]. This enzyme was later purified and characterized demonstrating a high preference for nicotinic acid as substrate but not for nicotinamide which has been often observed with partially purified enzymes [PMID 3364975]. Trigonelline has long been considered as a metabolic dead-end product but continuous research revealed that this nicotinic acid conjugate rather constitutes a kind of a storage form of niacin which can be re-converted to nicotinic acid, hence feeding the pyridine nucleotide cycle [PMID 14029718] [PMID 6347195]. The conversion back to nicotinic acid is due to a demethylating activity which is predominantly non-oxidative [PMID 185134] but the responsible enzyme and the methyl group acceptor remains to be characterized. However, the relatively slow demethylation of trigonelline to nicotinate has caused doubt on the notion of trigonelline being a true storage compound. Instead, it was proposed that the formation of trigonelline may rather represent the detoxification of excess nicotinate and nicotinamide released from the pyridine nucleotide cycle [PMID 15837705].
